DHT signalling
Organism: Mus musculus
Source: CellChatDB v2

Ligand -> receptor pairs (+ joins subunits):
- DHT (made or released through Srd5a1) -> Ar (non-protein signaling)
- DHT (made or released through Srd5a2) -> Ar (non-protein signaling)
- DHT (made or released through Srd5a3) -> Ar (non-protein signaling)

Ligand-side genes: Srd5a1 (3-oxo-5-alpha-steroid 4-dehydrogenase 1); Srd5a2 (3-oxo-5-alpha-steroid 4-dehydrogenase 2); Srd5a3 (Polyprenal reductase)
Receptor genes: Ar (Androgen receptor)